Transcription factor: ATF6 (activating transcription factor 6)
Species: Homo sapiens
Database: CollecTRI
Content: signed transcription factor to target gene interactions collected from curated and text-mined resources

Activated targets (18):
- DNAJC3 (DnaJ heat shock protein family (Hsp40) member C3): TRRUST; PMID 12601012
- HSPA5 (heat shock protein family A (Hsp70) member 5): DoRothEA-A, ExTRI, GOA, NTNU curated, SIGNOR, TFactS, TRRUST; PMID 10564271, 10856300, 10866666, 11256944, 12076252, 12713871, 14973138, 15899857, 16452489, 17117415, 17241871, 17522056 and 5 more
- HYOU1 (hypoxia up-regulated 1): SIGNOR; PMID 20861013
- CALR (calreticulin): TFactS; PMID 19659458
- NR0B2 (nuclear receptor subfamily 0 group B member 2): TRRUST; PMID 18450959
- WBP1 (WW domain binding protein 1): TRRUST; PMID 21841196
- NUCB1 (nucleobindin 1): ExTRI, SIGNOR, TRRUST; PMID 17686766
- HSP90B1 (heat shock protein 90 beta family member 1): TFactS; PMID 9837962
- IL6 (interleukin 6): GEREDB; PMID 19336499
- SEL1L (SEL1L adaptor subunit of SYVN1 ubiquitin ligase): TFactS; PMID 17967421
- FOS (Fos proto-oncogene, AP-1 transcription factor subunit): ExTRI, NTNU curated; PMID 9271374
- IFRD1 (interferon related developmental regulator 1): ExTRI, NTNU curated; PMID 23517917
- RCAN1 (regulator of calcineurin 1): GEREDB; PMID 18319259
- SERP1 (stress associated endoplasmic reticulum protein 1): TFactS; PMID 14559994
- DDIT3 (DNA damage inducible transcript 3): DoRothEA-A, SIGNOR, TRRUST; PMID 17455323, 31226023
- DERL3 (derlin 3): GEREDB; PMID 19940266
- RTN3 (reticulon 3): TRRUST; PMID 17191123
- STARD4 (StAR related lipid transfer domain containing 4): TRRUST; PMID 16579971

Repressed targets (8):
- SLC2A4 (solute carrier family 2 member 4): ExTRI, GEREDB; PMID 20165829
- PPARGC1A (PPARG coactivator 1 alpha): GEREDB; PMID 20165829
- MEF2A (myocyte enhancer factor 2A): GEREDB; PMID 20165829
- G6PC1 (glucose-6-phosphatase catalytic subunit 1): ExTRI, GEREDB, NTNU curated; PMID 20022930
- PCK2 (phosphoenolpyruvate carboxykinase 2, mitochondrial): GEREDB; PMID 20022930
- INS (insulin): ExTRI, GEREDB; PMID 18450959, 21821716
- PDX1 (pancreatic and duodenal homeobox 1): GEREDB, TRRUST; PMID 18450959
- MAFA (MAF bZIP transcription factor A): GEREDB, TRRUST; PMID 18450959

Targets with no sign in the literature, counted as activated by default (32):
- CREB1 (cAMP responsive element binding protein 1): ExTRI; PMID 20022930
- PPP1R15A (protein phosphatase 1 regulatory subunit 15A): ExTRI; PMID 19564919
- SRF (serum response factor): TRRUST; PMID 9271374
- SYVN1 (synoviolin 1): ExTRI; PMID 17967421, 18664523, 20160352
- CREB3 (cAMP responsive element binding protein 3): ExTRI; PMID 21711675
- XBP1 (X-box binding protein 1): ExTRI, NTNU curated, TRRUST; PMID 12949534, 20003459, 24269637
- ATF6 (activating transcription factor 6): ExTRI; PMID 17307147, 19622751, 23716639
- NPPA (natriuretic peptide A): ExTRI; PMID 9685422
- TG (thyroglobulin): ExTRI; PMID 10866666
- CRTC2 (CREB regulated transcription coactivator 2): ExTRI; PMID 19543265
- ALG12 (ALG12 alpha-1,6-mannosyltransferase): ExTRI; PMID 21106106
- VEGFA (vascular endothelial growth factor A): GEREDB; PMID 20221394
- ESRRG (estrogen related receptor gamma): ExTRI; PMID 23716639
- ESR1 (estrogen receptor 1): ExTRI; PMID 19420237
- S1PR1 (sphingosine-1-phosphate receptor 1): ExTRI; PMID 17307147, 21355074
- TCIRG1 (T cell immune regulator 1, ATPase H+ transporting V0 subunit a3): ExTRI; PMID 22102412
- DMP1 (dentin matrix acidic phosphoprotein 1): ExTRI; PMID 24570149
- PDIA6 (protein disulfide isomerase family A member 6): ExTRI; PMID 22609432
- CDKN2A (cyclin dependent kinase inhibitor 2A): ExTRI; PMID 22738793
- MANF (mesencephalic astrocyte derived neurotrophic factor): ExTRI, NTNU curated; PMID 23864333
- PTPN1 (protein tyrosine phosphatase non-receptor type 1): GEREDB; PMID 19524131
- WFS1 (wolframin ER transmembrane glycoprotein): ExTRI; PMID 20160352
- MBTPS1 (membrane bound transcription factor peptidase, site 1): ExTRI; PMID 17307147, 23884247
- PCK1 (phosphoenolpyruvate carboxykinase 1): ExTRI, NTNU curated; PMID 20022930
- DSPP (dentin sialophosphoprotein): ExTRI; PMID 24570149
- BGLAP (bone gamma-carboxyglutamate protein): ExTRI, TRRUST; PMID 22102412
- HMGCS2 (3-hydroxy-3-methylglutaryl-CoA synthase 2): ExTRI, NTNU curated; PMID 23924739
- DNAJB9 (DnaJ heat shock protein family (Hsp40) member B9): ExTRI; PMID 21853144
- ATP2A2 (ATPase sarcoplasmic/endoplasmic reticulum Ca2+ transporting 2): ExTRI, GEREDB, TRRUST; PMID 11595740
- HMGCR (3-hydroxy-3-methylglutaryl-CoA reductase): ExTRI; PMID 23924739
- PRKN (parkin RBR E3 ubiquitin protein ligase): ExTRI; PMID 20160352
- MBTPS2 (membrane bound transcription factor peptidase, site 2): ExTRI; PMID 17307147, 21355074
